bis(glutathionyl)spermine:NADP+ oxidoreductase
KEGG reaction R08356

Equation:
Bis(glutathionyl)spermine + NADP+ <=> Bis(glutathionyl)spermine disulfide + NADPH + H+

Compounds:
NADPH (C00005, C21H30N7O17P3)
NADP+ (C00006, C21H29N7O17P3)
H+ (C00080, H)
Bis(glutathionyl)spermine (C16563, C30H56N10O10S2)
Bis(glutathionyl)spermine disulfide (C16564, C30H54N10O10S2)

Substrate-product pairs:
NADPH / NADP+ (RC00001)
Bis(glutathionyl)spermine / Bis(glutathionyl)spermine disulfide (RC01003)

Pathways:
Glutathione metabolism (map00480)

Enzymes:
trypanothione-disulfide reductase (EC 1.8.1.12)

Orthologs:
trypanothione-disulfide reductase (TRYR, K04283)
